TAGE degradation pathway
Toxic AGEs (TAGE) Cause Lifestyle-Related Diseases. Masayoshi Takeuchi, et al. Antioxidants (Basel). 2024 Nov;13(11). PMC11591050, F6

Overview of the TAGE degradation pathway. GA, glyceraldehyde; TAGE, toxic AGEs; Ubi, ubiquitin; CHK1, checkpoint kinase 1; SPRTN, Spartan protease; p62, p62/SQSTM1

Possible Homo sapiens genes, matched automatically to the figure's text: SPRTN, CHEK1, GTF2H1, SQSTM1, KHDRBS1, NUP62, DCTN4, CFAP97, PSMA1, PSMA2, PSMA3, PSMA4, PSMA5, PSMA6, PSMA7, PSMA8, PSMB1, PSMB10, PSMB2, PSMB3, PSMB4, PSMB5, PSMB6, PSMB7, PSMB8, PSMB9, PSMC1, PSMC2, PSMC3, PSMC4, PSMC5, PSMC6, PSMD1, PSMD10, PSMD11, PSMD12, PSMD13, PSMD14, PSMD2, PSMD3, PSMD4, PSMD5, PSMD6, PSMD7, PSMD8, PSMD9, PSME1, PSME2, PSME3, PSMF1, SEM1, USP5
